β-cubebene biosynthesis

Source: MetaCyc pathway diagram

Processes:
1. (2E,6E)-farnesyl diphosphate => diphosphate + (-)-β-cubebene
   catalysed by: β-cubebene synthase; γ-humulene synthase

Identifier: PWY-6290
